Glyoxylate and dicarboxylate metabolism in Cucurbita maxima (Pumpkin) (Winter squash)

Class: Carbohydrate metabolism

Member: Aconitate hydratase, cytoplasmic, UniProt P49608, EC 4.2.1.3
  citrate = D-threo-isocitrate [RHEA:10336]
  Cofactors: [4Fe-4S] cluster
  Location: Cytoplasm
  Function: Catalyzes the isomerization of citrate to isocitrate via cis-aconitate.
